Pathway figure: FAS-II System-Mediated MA Backbone Synthesis Pathway
Paper: The Biosynthetic Pathway of Mycolic Acids: Dual-Function Targets for Tuberculosis Therapeutics and Green Steroid Drugs Biomanufacturing. Yupan Zhou, et al. Pharmaceutics. 2026 Jan;18(1). PMC12845086, F5
Possible Homo sapiens genes, matched automatically to the figure's text: NDUFAB1, CPAT1, BBS9, DECR1, FAS, FASN, INHA

Caption: FAS-II System-Mediated MA Backbone Synthesis Pathway. Enzymes marked with “*” are regulated at the transcriptional and post-translational levels via Ser/Thr phosphorylation
